EC 1.1.99.13: glucoside 3-dehydrogenase (acceptor) (BRENDA) (part 2 of 2)

Protein in Agrobacterium tumefaciens IAM 1525: studied in [Chern 1974]
Substrates and products in Agrobacterium tumefaciens IAM 1525: sucrose + acceptor -> 3-dehydro-alpha-D-glucosyl-beta-D-fructofuranoside + reduced acceptor (2,6-dichlorophenolindophenol as electron acceptor) [Chern 1974]; sucrose + acceptor -> 3-dehydro-alpha-D-glucosyl-beta-D-fructofuranoside + reduced acceptor (electron acceptor phenazine methosulfate) [Chern 1974]

Organism in unnamed organism: obsolete genus name: Deleya [Kojima 2001]

References:
[Chern 1974] Chern, C.K.; Fukui, S. A rapid method for purification of D-glycoside 3-dehydrogenase (1974), Agric. Biol. Chem., 38, 2039-2040.
[Kojima 2001] Kojima, K.; Tsugawa, W.; Sode, K. Cloning and Expression of glucose 3-dehydrogenase from Halomonas sp. alpha-15 in Escherichia coli (2001), Biochem. Biophys. Res. Commun., 282, 21-27.